Pathway figure: Model describing Etv4 and Etv5 induction following distal NGF stimulation
Paper: Pea3 Transcription Factor Family Members Etv4 and Etv5 Mediate Retrograde Signaling and Axonal Growth of DRG Sensory Neurons in Response to NGF. Paula Fontanet, et al. J Neurosci. 2013 Oct 2;33(40):15940-15951. PMC6618483, F8
Text mining of the figure suggests these Homo sapiens genes: NGF, ETV4, ETV5, SRF

Caption: Model describing Etv4 and Etv5 induction following distal NGF stimulation. NGF binds TrkA at axon terminals and forms signaling endosomes that are transported to the CB. There, TrkA activates MEK/ERK signaling pathway, inducing diverse transcription factors, which are involved in survival and axonal extension. Among them are Etv4 and Etv5, which mediate MMP (i.e., MMP3 and MMP13) expression and axonal growth.
